Pathway figure: Differential response to waterlogging stress in rapeseed (Brassica napus L.): insights from physiological, transcriptomic, and metabolomic analyses
Paper: Differential response to waterlogging stress in rapeseed (Brassica napus L.): insights from physiological, transcriptomic, and metabolomic analyses. Menglin Zhou, et al. BMC Plant Biol. 2026;26(NA). PMC13003617, F7
Automatic matches of the figure's words to Homo sapiens gene names (unchecked): ATP8A2, TRIT1, SLCO1A2, WDTC1, APRT, MFAP1

Caption: The differential genes and differential metabolites of D199 under waterlogging stress were enriched in the pathway of zeatin biosynthesis
